FAM3B: pathway-derived functional interactions
Reactome functional interaction network. Organism: Homo sapiens.

FAM3B is acted on by [expression control] EP300.